5-(3-(4-(4-benzylpiperazin-1-yl)-N-(4-phenylthiazol-2-yl))propanamide
Mus musculus, Comparative Toxicogenomics Database, MeSH C000607343

Interactions in context:
- 5-(3-(4-(4-benzylpiperazin-1-yl)-N-(4-phenylthiazol-2-yl))propanamide inhibits the reaction [Carbon Tetrachloride results in increased expression of ACTA2 protein] (PMID 35101388)
- 5-(3-(4-(4-benzylpiperazin-1-yl)-N-(4-phenylthiazol-2-yl))propanamide inhibits the reaction [Carbon Tetrachloride results in increased expression of COL1A1 protein] (PMID 35101388)
- 5-(3-(4-(4-benzylpiperazin-1-yl)-N-(4-phenylthiazol-2-yl))propanamide inhibits the reaction [Carbon Tetrachloride results in increased expression of GPT protein] (PMID 35101388)
- [5-(3-(4-(4-benzylpiperazin-1-yl)-N-(4-phenylthiazol-2-yl))propanamide co-treated with 4-hydroxybenzoic acid] inhibits the reaction [[Nigericin co-treated with lipopolysaccharide, E coli O55-B5] results in increased cleavage of GSDMD protein] (PMID 39389441)
- [4-hydroxybenzoic acid co-treated with 5-(3-(4-(4-benzylpiperazin-1-yl)-N-(4-phenylthiazol-2-yl))propanamide] inhibits the reaction [[Nigericin co-treated with lipopolysaccharide, E coli O55-B5] results in increased expression of IL1B mRNA] (PMID 39389441)
- [5-(3-(4-(4-benzylpiperazin-1-yl)-N-(4-phenylthiazol-2-yl))propanamide co-treated with 4-hydroxybenzoic acid] inhibits the reaction [[Nigericin co-treated with lipopolysaccharide, E coli O55-B5] results in increased secretion of IL1B protein] (PMID 39389441)
- 5-(3-(4-(4-benzylpiperazin-1-yl)-N-(4-phenylthiazol-2-yl))propanamide inhibits the reaction [Carbon Tetrachloride results in increased expression of IL1B protein] (PMID 35101388)
- 5-(3-(4-(4-benzylpiperazin-1-yl)-N-(4-phenylthiazol-2-yl))propanamide inhibits the reaction [[Nigericin co-treated with lipopolysaccharide, E coli O55-B5] results in increased expression of IL1B mRNA] (PMID 39389441)
- 5-(3-(4-(4-benzylpiperazin-1-yl)-N-(4-phenylthiazol-2-yl))propanamide inhibits the reaction [Carbon Tetrachloride results in increased expression of MYD88 protein] (PMID 35101388)
- 5-(3-(4-(4-benzylpiperazin-1-yl)-N-(4-phenylthiazol-2-yl))propanamide inhibits the reaction [Carbon Tetrachloride results in increased expression of TGFB1 protein] (PMID 35101388)
- 5-(3-(4-(4-benzylpiperazin-1-yl)-N-(4-phenylthiazol-2-yl))propanamide inhibits the reaction [Carbon Tetrachloride results in increased expression of TNF protein] (PMID 35101388)

Effects on cell and tissue processes:
- 5-(3-(4-(4-benzylpiperazin-1-yl)-N-(4-phenylthiazol-2-yl))propanamide inhibits the reaction [Carbon Tetrachloride results in increased collagen fibril organization], in Liver (PMID 35101388)
- 5-(3-(4-(4-benzylpiperazin-1-yl)-N-(4-phenylthiazol-2-yl))propanamide inhibits the reaction [Carbon Tetrachloride results in increased inflammatory response], in Liver (PMID 35101388)
- [5-(3-(4-(4-benzylpiperazin-1-yl)-N-(4-phenylthiazol-2-yl))propanamide co-treated with 4-hydroxybenzoic acid] inhibits the reaction [[Nigericin co-treated with lipopolysaccharide, E coli O55-B5] results in increased pyroptosis], in Bone Marrow, Macrophages (PMID 39389441)
